OptFlux repository model iCyj826: Tryptophan metabolism
Organism: an organism that the file does not name
1 reaction and 1 gene.
The model file names no subsystems; reactions are grouped by the subsystem or pathway that their identifiers have in BiGG, VMH, KEGG or MetaCyc, so a group may be only a fragment of its pathway.

reaction | equation | compartment | EC | gene rule | PMID
rxn01438: L-Kynurenine,NADPH:oxygen oxidoreductase (3-hydroxylating) | O2 + H+ + NADPH + L-Kynurenine -> H2O + NADP + 3-Hydroxy-L-kynurenine | cytosol | 1.14.13.9 | Cyan7822_0577 | -